Rifabutin Drug Metabolism Action Pathway (SMP0143062, PW144730)

Organism: Homo sapiens
Category: Metabolite Pathway / Drug Action

Compounds and other labels in the diagram:
Rifabutin